Pseudomonas aeruginosa PA14 metabolic model
Publication: An updated genome-scale metabolic network reconstruction of Pseudomonas aeruginosa PA14 to characterize mucin-driven shifts in bacterial metabolism. | Dawson Payne, Alina Renz, Dunphy LJ, Lewis T, Andreas Dräger, Papin JA | NPJ systems biology and applications , 10/ 2021 , Volume 7 , Issue 1 , pages: 37 , PubMed ID: 34625561 | Department of Biomedical Engineering, University of Virginia, Charlottesville, VA, USA. | Mucins are present in mucosal membranes throughout the body and play a key role in the microbe clearance and infection prevention. Understanding the metabolic responses of pathogens to mucins will further enable the development of protective approaches against infections. We update the genome-scale metabolic network reconstruction (GENRE) of one such pathogen, Pseudomonas aeruginosa PA14, through metabolic coverage expansion, format update, extensive annotation addition, and literature-based curation to produce iPau21. We then validate iPau21 through MEMOTE, growth rate, carbon source utilization, and gene essentiality testing to demonstrate its improved quality and predictive capabilities. We then integrate the GENRE with transcriptomic data in order to generate context-specific models of P. aeruginosa metabolism. The contextualized models recapitulated known phenotypes of unaltered growth and a differential utilization of fumarate metabolism, while also revealing an increased utilization of propionate metabolism upon MUC5B exposure. This work serves to validate iPau21 and demonstrate its utility for providing biological insights.

Format: SBML (L3V1)

This describes Payne2021 - Pseudomonas aeruginosa UCBPP-PA14 metabolic model (BioModels MODEL2205060001).